A KEGG ortholog group

## Pathways
- DNA replication (map03030)

## Diseases
- Primordial dwarfism-immunodeficiency-lipodystrophy syndrome (H02625)

## Functional classification
- KEGG Orthology (KO) > Brite Hierarchies > Protein families: genetic information processing > DNA replication proteins
- Enzymes > 2. Transferases > 2.7  Transferring phosphorus-containing groups > 2.7.7  Nucleotidyltransferases > 2.7.7.102  DNA primase AEP
- DNA replication proteins > Eukaryotic type > DNA Replication Elongation Factors > DNA polymerase alpha / primase complex

The ortholog described above: DNA primase small subunit
KEGG ortholog K02684
Symbol: PRI1
EC: 2.7.7.102

## Genes in model organisms
- Homo sapiens (human): PRIM1
- Mus musculus (house mouse): Prim1
- Drosophila melanogaster (fruit fly): Prim1
- Caenorhabditis elegans (nematode): pri-1, T24C4.5
- Saccharomyces cerevisiae (budding yeast): PRI1
- Arabidopsis thaliana (thale cress): POLA3
- Rattus norvegicus (rat): 134479640, Prim1
- Danio rerio (zebrafish): prim1
- Schizosaccharomyces pombe (fission yeast): spp1
- Oryza sativa japonica (Japanese rice): 9267485

## Cross-references
- COG: COG1467
- GO: 0003896

## References
- Bakkenist CJ and Cotterill S. The 50-kDa primase subunit of Drosophila melanogaster DNA polymerase alpha. Molecular characterization of the gene and functional analysis of the overexpressed protein. J Biol Chem 269:26759-66 (1994) PMID:7929411
